One carbon pool by folate in Thermotoga sp. RQ7
Subsystem of Gautam2020-Metabolic network of Thermotoga sp. Strain RQ7 (BioModels BIOMD0000001092), a genome-scale metabolic model of Thermotoga sp. RQ7. It holds 10 reactions and 11 genes.
The model assigns no subsystems; reactions are grouped by the KEGG pathway of their KEGG reaction, so a group may be only a fragment of its pathway.

reaction | equation | compartment | EC | gene rule | PMID
DHFR: Dihydrofolate reductase | 7,8-Dihydrofolate + H + NADPH <=> NADP + 5,6,7,8-Tetrahydrofolate | cytosol | 1.5.1.3 | TRQ7_RS05415 | -
GHMT2r: Glycine hydroxymethyltransferase, reversible | L-Serine + 5,6,7,8-Tetrahydrofolate <=> Glycine + H2O + 5,10-Methylenetetrahydrofolate | cytosol | 2.1.2.1 | TRQ7_RS01050 | -
TMDS3: Thymidylate synthase (FAD dependent) | dUMP + H + 5,10-Methylenetetrahydrofolate + NADPH => dTMP + NADP + 5,6,7,8-Tetrahydrofolate | cytosol | 2.1.1.148 | TRQ7_RS02565 | -
FTHFLi: Formate-tetrahydrofolate ligase | ATP + Formate + 5,6,7,8-Tetrahydrofolate <=> 10-Formyltetrahydrofolate + ADP + Phosphate | cytosol | 6.3.4.3 | TRQ7_RS06120 | -
MTHFC: Methenyltetrahydrofolate cyclohydrolase | H2O + 5,10-Methenyltetrahydrofolate <=> 10-Formyltetrahydrofolate + H | cytosol | 3.5.4.9, 1.5.1.15 | TRQ7_RS06125 | -
GARFT: Phosphoribosylglycinamide formyltransferase | 10-Formyltetrahydrofolate + N1-(5-Phospho-D-ribosyl)glycinamide => N2-Formyl-N1-(5-phospho-D-ribosyl)glycinamide + H + 5,6,7,8-Tetrahydrofolate | cytosol | 2.1.2.2 | TRQ7_RS07980 | -
AICART: Phosphoribosylaminoimidazolecarboxamide formyltransferase | 10-Formyltetrahydrofolate + 5-Amino-1-(5-Phospho-D-ribosyl)imidazole-4-carboxamide => 5-Formamido-1-(5-phospho-D-ribosyl)imidazole-4-carboxamide + 5,6,7,8-Tetrahydrofolate | cytosol | 2.1.2.3 | TRQ7_RS07975 | -
MTHFR2: 5,10-methylenetetrahydrofolate reductase (NADH) | 2 H + 5,10-Methylenetetrahydrofolate + NADH; Nicotinamide adenine dinucleotide - reduced <=> 5-Methyltetrahydrofolate + NAD | cytosol | 1.5.1.20 | TRQ7_RS03485 | -
METS: Methionine synthase | 5-Methyltetrahydrofolate + L-Homocysteine => H + L-Methionine + 5,6,7,8-Tetrahydrofolate | cytosol | 2.1.1.13 | TRQ7_RS03495 or TRQ7_RS03490 or TRQ7_RS07805 | -
MTHFD: Methylenetetrahydrofolate dehydrogenase (NADP) | 5,10-Methylenetetrahydrofolate + NADP <=> 5,10-Methenyltetrahydrofolate + NADPH | cytosol | 1.5.1.5 | TRQ7_RS06125 | -

Genes: TRQ7_RS02565, TRQ7_RS01050, TRQ7_RS03485, TRQ7_RS03495, TRQ7_RS03490, TRQ7_RS07805, TRQ7_RS05415, TRQ7_RS06120, TRQ7_RS06125, TRQ7_RS07980, TRQ7_RS07975